# Phosphoglycerate kinase (gene PGK, UniProt Q1J9Y4, HMDBP13264)

Organism: Streptococcus pyogenes MGAS2096
EC: 2.7.2.3
Domains: PGK (PF00162)

## Pathways
Biosynthesis of amino acids (map01230); Biosynthesis of secondary metabolites (map01110); Carbon metabolism (map01200); glycolysis; Glycolysis / Gluconeogenesis (map00010); Microbial metabolism in diverse environments (map01120)

## Gene Ontology
Biological process: glycolysis
Cellular component: cytoplasm
Molecular function: ATP binding; phosphoglycerate kinase activity

## References
PMID 16636287